Reaction: H2O + O2 + Spermidine <-> Unknown + NH3 + H2O2 (SABIO-RK)

Lathyrus cicera: diamine oxidase (EC 1.4.3.22). Source: Inactivation of copper-containing amine oxidases by turnover products (PMID 14686927).
  H2O + Spermidine + O2 => H2O2 + NH3 + Unknown; rate law Michaelis-Menten; pH 7.2, 25 °C; kcat 100 s^-1, kcat/Km(Spermidine) 4.8e+04 M^-1 s^-1